Transcriptional blood signatures for active and amphotericin B treated visceral leishmaniasis in India
Transcriptional blood signatures for active and amphotericin B treated visceral leishmaniasis in India. Michaela Fakiola, et al. PLoS Negl Trop Dis. 2019 Aug;13(8):e0007673. PMC6713396, F4

The pathway was generated in IPA using data for concordant differentially expressed (Padj<0.05) genes across the two experiments. Molecules outlined in purple achieved fold-change >2. Genes in green have decreased expression in active cases compared to healthy controls, genes in red have increased expression. The more intense the colour the larger the fold change values. Expression values are based in experiment 1, representative of similar results obtained for concordant genes across the two experiments.

Text mining of the figure suggests these Homo sapiens genes: AHR, TNF, ESR2, ESR1, AHRR, ARNT, NCOA3, NCOA2, NR2F1, NR0B2, NCOA7, NF1, NEDD8, OGT, FAS, BAX, CYP1A2
